Participants:
- (2E)-geraniol [geraniol]: CHEBI:17447; formula C10H18O, charge 0; SMILES CC(C)=CCC/C(C)=C/CO
- benzoyl-CoA [benzoyl-CoA(4−)]: CHEBI:57369; formula C28H36N7O17P3S, charge -4; SMILES CC(C)(COP(=O)([O-])OP(=O)([O-])OC[C@H]1O[C@@H](n2cnc3c(N)ncnc32)[C@H](O)[C@@H]1OP(=O)([O-])[O-])[C@@H](O)C(=O)NCCC(=O)NCCSC(=O)c1ccccc1
- (2E)-geranyl benzoate [geranyl benzoate]: CHEBI:156234; formula C17H22O2, charge 0; SMILES CC(C)=CCC/C(C)=C/COC(=O)c1ccccc1
- CoA [coenzyme A(4−)]: CHEBI:57287; formula C21H32N7O16P3S, charge -4; SMILES CC(C)(COP(=O)([O-])OP(=O)([O-])OC[C@H]1O[C@@H](n2cnc3c(N)ncnc32)[C@H](O)[C@@H]1OP(=O)([O-])[O-])[C@@H](O)C(=O)NCCC(=O)NCCS
Reaction SMILES (left to right): CC(C)=CCC/C(C)=C/CO.CC(C)(COP(=O)([O-])OP(=O)([O-])OC[C@H]1O[C@@H](N2C=NC3=C2N=CN=C3N)[C@H](O)[C@@H]1OP(=O)([O-])[O-])[C@@H](O)C(=O)NCCC(=O)NCCSC(=O)C1=CC=CC=C1>>CC(C)=CCC/C(C)=C/COC(=O)C1=CC=CC=C1.CC(C)(COP(=O)([O-])OP(=O)([O-])OC[C@H]1O[C@@H](N2C=NC3=C2N=CN=C3N)[C@H](O)[C@@H]1OP(=O)([O-])[O-])[C@@H](O)C(=O)NCCC(=O)NCCS
Status: approved, chemically balanced.

Enzymes curated in Swiss-Prot (1 proteins, 1 organisms):
- Petunia hybrida (Petunia): BEBT1, Benzyl alcohol O-benzoyltransferase (Q6E593; physiological direction left-to-right; experimental; PMID:15286288)

Literature: PMID:15286288

These participants make up RHEA:64844: (2E)-geraniol + benzoyl-CoA = (2E)-geranyl benzoate + CoA
